EC 1.1.1.188: prostaglandin-F synthase (BRENDA) (part 2 of 5)
Reaction: (5Z,13E)-(15S)-9alpha,11alpha,15-trihydroxyprosta-5,13-dienoate + NADP+ = (5Z,13E)-(15S)-9alpha,15-dihydroxy-11-oxoprosta-5,13-dienoate + NADPH + H+
Function in Homo sapiens: metabolism (AKR1C3 is an enzyme responsible for the metabolism of steroid hormones such as androgens, progesterones and estrogens in addition to the reduction of PGD2 to 11beta-PGF2alpha) [Yoda 2015]; physiological function (in breast cancer, the status of the 11alpha-PGF2alpha and 11beta-PGF2alpha cognate FP receptor is associated with adverse clinical outcome only in the AKR1C3 positive cases, immunohistochemical analysis. FP receptor-mediated functions of 11beta-PGF2alpha using FP receptor expressed MCF-7 cell line shows that 11beta-PGF2alpha treatment phosphorylates ERK and CREB and induces Slug expression through FP receptor in MCF-FP, and MCF-FP cells demonstrate decreased chemosensitivity compared to parental controls. The actions of AKR1C3, but not of AKR1B1, can produce FP receptor ligands whose activation results in carcinoma cell survival in breast cancer. 11beta-PGF2alpha stimulates phosphorylation of ERK and CREB via FP receptor. AKR1C3-dependent signaling performs through 11beta-PGF2alpha and the FP receptor, overview) [Yoda 2015]; physiological function (in breast cancer, the status of the 11alpha-PGF2alpha and 11beta-PGF2alpha cognate FP receptor is associated with adverse clinical outcome only in the AKR1C3 positive cases, while there are no significant correlations between FP receptor status and any of the clinicathological parameters in AKR1B1 positive cases. AKR1B1 does not induce Slug expression) [Yoda 2015]; evolution (most prostaglandin F2alpha synthases (PGFS) identified to date are aldo-ketoreductases, AKRs) [Lacroix Pepin 2014]; metabolism (AKR1B1 is involved in the synthesis of PGF2alpha. Pathways of prostaglandin F2alpha biosynthesis in human cells, overview) [Lacroix Pepin 2014]; physiological function (prostaglandins (PGs) are important regulators of female reproductive function. The primary PGs produced in the endometrium are PGE2 and PGF2alpha. Role of aldo-ketoreductase (AKR)1B1 in increased PGF2alpha production by human endometrial cells following stimulation with interleukin-1beta (IL-1beta)) [Lacroix Pepin 2014]; physiological function (the enzyme is involved in prostaglandins metabolism. The produced PGF2alpha can not only promote prostate cancer cell's proliferation but also enhance prostate cancer cells resistance to radition. Overexpression of AKR1C3 significantly enhances human prostate cancer cells PCa resistance to radiation (or tert-butyl hydroperoxide) through activation of MAPK pathway. AKR1C3 has a pivotal role in the radioresistance of esophageal cancer and non-small-cell lung cancer) [Sun 2016]
Function in Homo sapiens: metabolism (AKR1C3 is able to produce PGF2alpha in the endometrium in addition to AKR1B1. The PGF synthase activity of AKR1B1 proves to be much higher than that of AKR1C3) [Lacroix Pepin 2013]; comparisons of PGFS activity of recombinant bovine and human endometrial AKRs, overview [Lacroix Pepin 2013]; physiological function (PGF2alpha plays important roles in the regulation of ocular pressure, renal absorption, cardiovascular function, adipocyte differentiation, and female reproductive function. Role of AKR1C3 in the formation of PGF2alpha from PGH2 in the bovine endometrium) [Lacroix Pepin 2013]
Expression in Homo sapiens: up-regulated (in cultured myometrial cells there is a dose-dependent stimulatory effect of interleukin 1beta and tumor necrosis factor alpha on PTGS2, PTGES and AKR1B1, i.e.PGF synthase expression) [Phillips 2011]; up-regulated (interleukin IL-1beta is able to upregulate COX-2 and AKR1B1 proteins as well as prostaglandin F2alpha production under normal glucose concentrations. The promoter activity of AKR1B1 gene is increased by IL-1beta particularly around the multiple stress response region) [Bresson 2012]; up-regulated (AKR1C3 is overexpressed in skin squamous cell carcinoma (SCC) and affects SCC growth via prostaglandin metabolism. It is upregulated by its substrate, prostaglandin D2) [Mantel 2014]; up-regulated (expression of AKR1B1 is upregulated in the fetal membranes in association with term labor, during labor tumor necrosis factor TNF upregulates the AKR1B1 protein expression) [Alzamil 2014]; down-regulated (AKR1B1 shows decreased expression in neoplastic disease, AKR1B1 activity might be suppressed in tumor cells in breast cancer tissues) [Yoda 2015]; up-regulated (AKR1C3 expression is induced by interleukin-1beta leading to a higher production of prostaglandin F2alpha) [Lacroix Pepin 2013]
Localisation in Homo sapiens: cytosol [Suzuki-Yamamoto 1999, Watanabe 2002]; cytosol (not-inducible isozyme PGFS-I) [Nakashima 2003]; membrane (inducible isozyme m-PGFS) [Nakashima 2003]; cytoplasm [Yoda 2015]
Source tissue in Homo sapiens: lung [Suzuki-Yamamoto 1999, Komoto 2004, Komoto 2006, Kabututu 2009]; cerebral cortex [Wolfe 1989]; GOTO cell (glioblastoma cell) [Nakashima 2003]; HEK-293 cell (embryonic kidney cell, isozyme PGFS-I) [Nakashima 2003]; HeLa cell [Nakashima 2003]; U-251 cell (glioblastoma cell) [Nakashima 2003]; WI-38 cell (lung fibroblast cell) [Nakashima 2003]; lung (lung-type isozyme) [Watanabe 2002]; kidney (proximal tubule, the enzyme is associated with the cyclooxygenase-I, COX-I) [Sakurai 2005]; enzyme tissue localization analysis [Sakurai 2005]; renal cell carcinoma cell (the enzyme is associated with the cyclooxygenase-II, COX-II) [Sakurai 2005]; granulosa cell (both activities of enzymes AKR1C1/AKR1C2 and AKR1C3 are present in the periovuatory granulosa cell) [Dozier 2008]; ovarian follicle [Dozier 2008]; ovary [Dozier 2008]; breast (normal breast expresses very high levels of AKR1C3 relative to other tissues) [Byrns 2009]; breast cancer cell (18fold increase in the median AKR1C3 mRNA levels in breast cancer patients as compared to those without disease) [Byrns 2009]; MCF-7 cell [Byrns 2009, Yoda 2015]; liver [Inagaki 2008]; placenta [Kabututu 2009, Alzamil 2014]; amnion (expression of genes for PGE2 synthesis, with low levels of prostaglandin transporters and dehydrogenase) [Phillips 2011]; choriodecidua (production of PGE2, PGF2 and PGD2 and high prostaglandin turnover) [Phillips 2011]; myometrium (in pregnant myometrium, PGI2, PGD2 and PGF2 synthases are highly expressed while prostaglandin dehydrogenase is underexpressed. Myometrium from non-pregnant women has lower levels of prostaglandin synthases and higher levels of prostaglandin dehydrogenase than pregnant myometrium) [Phillips 2011]; placenta (the prostaglandin synthase expression profile favours production of PGD2, PGE2 and PGF2, with high levels of prostaglandin transporters and catabolic prostaglandin dehydrogenase suggesting rapid prostaglandin turnover) [Phillips 2011]; uterus (uterine tissues at delivery) [Phillips 2011]; cardiomyocyte [Bresson 2012]; endothelium [Bresson 2012]; prostate [Bresson 2012]; uterine endometrium [Bresson 2012, Lacroix Pepin 2014, Lacroix Pepin 2013]; vascular smooth muscle cell [Bresson 2012]; endometrial stromal cell (isoform AKR1B1 is expressed at a high level during the menstrual cycle during the secretory phase and in both epithelial and stromal cells) [Bresson 2011]; epithelium (isoform AKR1B1 is expressed at a high level during the menstrual cycle during the secretory phase and in both epithelial and stromal cells) [Bresson 2011]
Source tissue in Homo sapiens: skin [Mantel 2014]; squamous cell carcinoma cell (AKR1C3 is overexpressed in skin squamous cell carcinoma (SCC) and affects SCC growth via prostaglandin metabolism) [Mantel 2014]; CCD1113Sk cell [Mantel 2016]; fibroblast [Mantel 2016]; KEL-FIB cell (keloid fibroblasts) [Mantel 2016]; keloid [Mantel 2016]; myofibroblast [Mantel 2016]; skin (AKR1C3 is overexpressed in the fibrotic area of keloids (scarfs) while relatively weak staining is detected in normal skin) [Mantel 2016]; fetal membrane [Alzamil 2014]; in situ enzyme immunohistochemic analysis [Alzamil 2014]; uterus (the prostaglandin F synthase AKR1B1 is upregulated while prostaglandin transporter is downregulated during term labor. The amnion is more responsive than choriodecidua to stimulation with proinflammatory cytokines. The mechanisms of term and preterm labor are different, overview) [Alzamil 2014]; breast cancer cell (of invasive ductal carcinoma of the breast, immunohistochemical analysis) [Yoda 2015]; MDA-MB-231 cell (high expression level) [Yoda 2015]; MDA-MB-453 cell [Yoda 2015]; AKR1B1 shows decreased expression in neoplastic disease, with decreased AKR1B1 immunoreactivity in carcinoma cells compared with nonneoplastic ductal cells, suggesting that AKR1B1 activity might be suppressed in tumor cells in breast cancer tissues [Yoda 2015]; SK-BR-3 cell [Yoda 2015]; SUM-185PE cell (high expression level) [Yoda 2015]; T-47D cell [Yoda 2015]; DU-145 cell [Sun 2016]; prostate cancer cell [Sun 2016]
Variants in Homo sapiens: coexpression of COX-1 and COX-2 increases the endogenous cytosolic PGFS-I activity, but only slightly the membrane-bound activity, overview [Nakashima 2003]; Y55F (site-directed mutagenesis, the mutant loses its PGD2 11-ketoreductase activity, but not the PGH2 9,11-endoperoxide reductase) [Komoto 2006]; Y55F (the mutated enzyme loses the prostaglandin D2 11-ketoreductase activity but retains the prostaglandin H2 9,-11-endoperoxide reductase activity) [Komoto 2006]; D43E (only trace activities in presence and absence of NADPH) [Nagata 2011]; D43N (only trace activities in presence and absence of NADPH) [Nagata 2011]; H110A (only trace activities in presence and absence of NADPH) [Nagata 2011]; H110F (only trace activities in presence and absence of NADPH) [Nagata 2011]; K77L (only trace activities in presence and absence of NADPH) [Nagata 2011]; K77R (only trace activities in presence and absence of NADPH) [Nagata 2011]; Y48F (69% of wild-type activity in presence of NADPH, 138% of wild-type isomerization activity in absence of NADPH, 0.2% of wild-type activity reducing 4-nitrobenzaldehyde) [Nagata 2011]; AKR1C3 overexpressing skin squamous cell carcinoma, SCC, cells are protected from the antiproliferative effects of prostaglandin D2 [Mantel 2014]; knockout of AKR1B1 gene expression in human endometrial cell lines using the CRISPR/Cas9 system. Clone 16-2 exhibits deletion of 68 and 2 nucleotides, respectively, on each of the alleles. Cells from this clone lose their ability to produce PGF2alpha but maintain their original human endometrial stromal cells-2 phenotype including the capacity to decidualize in the presence of progesterone (medroxyprogesterone acetate) and 8-bromo-cAMP. Knockout cells also maintain their ability to increase PGE2 production in response to interleukin-1beta [Lacroix Pepin 2014]; establishment of a stable overexpressing AKR1C3 cell line (AKR1C3-over) derived from the prostate cell line DU145 [Sun 2016]
Subunits in Homo sapiens: enzyme has a (alpha/beta)8 barrel structure, from crystal structure determination [Komoto 2004]; x * 37000, SDS-PAGE [Sakurai 2005, Alzamil 2014]; x * 35000, SDS-PAGE [Kabututu 2009]
Molecular weight in Homo sapiens: 36840 Da (amino acid analysis) [Suzuki-Yamamoto 1999]; 37000 Da (lung isozyme) [Watanabe 2002]; 37000 Da (x * 37000, SDS-PAGE) [Sakurai 2005, Alzamil 2014]; 35000 Da (x * 35000, SDS-PAGE) [Kabututu 2009]
pH optimum in Homo sapiens: 8-9 (reduction of prostaglandin D2) [Suzuki-Yamamoto 1999]; 9-10 (oxidation of 9alpha,11beta-prostaglandin F2) [Suzuki-Yamamoto 1999]; 6.5 (PGD2 11-ketoreductase activity assay at) [Koda 2004]; 8 (assay at) [Nakashima 2003]; 6.5 (assay at, PGD2 11-ketoreductase activity and PGH2 9,11-endoperoxide reductase activity) [Komoto 2006]; 7 (in 100 mM Tris/HCl) [Inagaki 2008]; 5.5 [Nagata 2011]; 7 (assay at) [Lacroix Pepin 2013]
Temperature optimum in Homo sapiens: 37 °C (PGD2 11-ketoreductase activity assay at) [Koda 2004]; 24 °C (assay at) [Nakashima 2003]; 30 °C (assay at, PGH2 9,11-endoperoxide reductase activity) [Komoto 2006]; 37 °C (assay at, PGD2 11-ketoreductase activity) [Komoto 2006]; 37 °C (assay at) [Yang 2005]; 25 °C (assay at) [Lacroix Pepin 2013]
Temperature range in Homo sapiens: 25-37 °C (the activity increases gradually as the temperature increases from 25 to 37°C, and then decreases significantly at 45°C compared with that at 37°C) [Inagaki 2008]
Crystal structure in Homo sapiens: 20 mg/ml purified recombinant enzyme in a solution containing 1.4 mM PGD2 or inhibitor rutin, 1.2 mM NADP+ and NADPH, 50 mM MES, pH 6.0, and 25% w/v PEG 8000, hanging drop vapour diffusion method, 2-3 days, thick plate-shaped crystals of enzyme with NADP+ and PGD2 and of enzyme with NADPH and rutin, X-ray diffraction structure determination and analysis at 1.69 A resolution [Komoto 2004]; 16 mg/ml purified enzyme complexed with inhibitors acetate, flufenamic acid or indomethacin, hanging drop vapour diffusion method in 0.006 ml drops, 1:1 mixture of protein solution containing 10 mM potassium phosphate, pH 7.0, 1 mM DTT, 1 mM EDTA, 2 mM NADP+, with reservoir solution containing 25% w/v PEG 4000, 100 mM sodium citrate, pH 6.0, 2.5% v/v 2-methyl-2,4-pentanediol, and 800 mM ammonium acetate, 6 days to maximum size, X-ray diffraction structure determination of the complexes and analysis at 1.2-2.1 A resolution [Lovering 2004]; in complex with bimatoprost and NADPH, hanging drop vapor diffusion method, using 1.0 mM BMP, 1.0 mM NADPH, 0.14 M NaCl, 50 mM MES buffer (pH 7.0), and 26% (w/v) PEG 8000 [Komoto 2006]; purified recombinant enzyme in complex with NADPH and bimatoprost BMP, an ocular hypotensive agent bound near the PGD2 binding site located on the alpha- and omega-chains, hanging drop vapour diffusion method, from 50 mM MES, pH 7.0, containing 7 mg/ml protein, 0.14 M NaCl, 26% w/v PEG 8000, 1.0 mM NADPH, and 1.0 mM BMP, added in a 95% ethanol solution, 4°C, 14 days, thick plate-shaped crystals, X-ray diffraction structure determination and analysis at 2.0 A resolution [Komoto 2006]; homology modeling of enzyme in complex with inhibitor indomethacin [Byrns 2008]; AKR1C3 in complex with NADP+ and indomethacin [Byrns 2009]
Cloning in Homo sapiens: expression in Escherichia coli [Suzuki-Yamamoto 1999, Nagata 2011]; expressed in Escherichia coli HB101 cells [Koda 2004, Komoto 2006]; expression Escherichia coli HB101 [Koda 2004]; expression in Escherichia coli HB101 [Komoto 2004]; expression in Escherichia coli BL21(DE3) [Lovering 2004]; expression in Escherichia coli strain HB101 [Komoto 2006]; overexpression of AKR1C3 using a pLNCX retroviral vector in MCF-7 cell line [Byrns 2009]; recombinant enzyme is expressed in Escherichia coli [Inagaki 2008]; into vector pET-28a and expressed in Escherichia coli BL21 (DE3) [Kabututu 2009]; SCC cell line is infected with either AKR1C3 overexpressing retroviral construct (SCC-AKR1C3), quantitative AKR1C3 expression analysis in wild-type and mtransfected cells [Mantel 2014]; gene AKR1C3, expression analysis [Yoda 2015]; gene AKR1B1, cloning from genomic DNA, DNA and amino acid sequence determination and analysis, recombinant expression in immortalized human endometrial stromal cells, HIESC-2 cells, expression analysis in clones 16-1, 16-2, and 16-4. Clones 16-1 and 16-2 present with a complete absence of AKR1B1 protein, while clone 16-4 is able to express the AKR1B1 protein. Following treatment of cells with interleukin-1beta, both wild-type and clone 16-4 cells exhibit a similar response, but clone 16-2 does not respond with increased production of eitherPGF2alpha or PGE2. At the protein level, IL-1beta induces an increase in mPGES-1 and COX-2 protein expression but in clone 16-2 the relative increase of Cox-2 protein is weaker [Lacroix Pepin 2014]; gene AKR1C3, recombinant expression of N-terminally His8-tagged enzyme in Escherichia coli strain BL21(DE3)pLysS [Lacroix Pepin 2013]
Purification in Homo sapiens: recombinant enzyme from Escherichia coli, to homogeneity [Koda 2004]; recombinant enzyme from Escherichia coli to homogeneity [Lovering 2004]; recombinant enzyme from Escherichia coli strain HB101 to homogeneity [Komoto 2006]; to apparent homogeneity, on Ni-NTA resin and by gel filtration [Kabututu 2009]
Application in Homo sapiens: pharmacology (enzyme is a target for cyclooxygenase-independent antineoplastic actions of nonsteroidal anti-inflammatory drugs) [Lovering 2004]; synthesis (development of a coupled assay method for enzymatic formation of prostamide F2alpha from anandamide by the cyclooxygenase-II and the prostaglandin synthase F involving the intermediate metabolite, prostamide H2) [Yang 2005]; medicine (AKR1C3 likely plays important roles in the development of hormone-dependent, and possibly hormone-independent, breast cancer. It is highly expressed in normal breast and upregulated in breast cancer, where its expression is associated with a worse prognosis) [Byrns 2009]; molecular biology (genome editing of human cell lines can be used to complement mouse KO models to validate the function of genes in differentiated tissues and cells) [Lacroix Pepin 2014]; drug development (prostaglandin formation is a key component of PGaction and the specific target of non-steroidal anti-inflammatory drugs) [Lacroix Pepin 2013]
Names used in Homo sapiens: PGD2 11-ketoreductase [Koda 2004, Watanabe 2002, Komoto 2006]; PGF synthase [Koda 2004, Nakashima 2003, Watanabe 2002, Sakurai 2005, Yang 2005, Alzamil 2014, Lacroix Pepin 2014]; PGH2 9,11-endoperoxide reductase [Koda 2004, Komoto 2006]; prostaglandin F synthase [Koda 2004, Komoto 2004, Lovering 2004, Sakurai 2005, Komoto 2006, Yang 2005, Alzamil 2014, Lacroix Pepin 2013]; AKR1C3 [Komoto 2004, Lovering 2004, Byrns 2009, Kabututu 2009, Mantel 2014, Mantel 2016, Yoda 2015, Sun 2016, Lacroix Pepin 2013]; enzyme also shows 3alpha-hydroxysteroid dehydrogenase type II activity, i.e. 3alpha-HSD [Komoto 2004]; PGFS [Komoto 2004, Lovering 2004, Komoto 2006, Yang 2005, Kabututu 2009, Lacroix Pepin 2013]; prostaglandin F2alpha synthase [Nakashima 2003, Kabututu 2009, Lacroix Pepin 2014, Lacroix Pepin 2013]; enzyme belongs to the aldo-keto reductase AKR family, enzyme also shows 3alpha-hydroxysteroid dehydrogenase type II activity, i.e. 3alpha-HSD [Lovering 2004]; enzyme belongs to the AKR aldo-keto-reductase superfamily [Watanabe 2002]; PGD 11-ketoreductase [Watanabe 2002]; aldo-keto reductase 1C3 [Byrns 2009, Mantel 2014, Mantel 2016, Sun 2016]; type 5 17beta-hydroxysteroid dehydrogenase/prostaglandin F synthase [Byrns 2009]; DD1 [Inagaki 2008]; dihydrodiol dehydrogenase 1 [Inagaki 2008]; AKR1B1 [Kabututu 2009, Phillips 2011, Bresson 2012, Alzamil 2014, Yoda 2015, Lacroix Pepin 2014]; aldo-keto reductase [Kabututu 2009]; ALDR1 [Bresson 2012]; ALR2 [Bresson 2012]; cf. EC 1.1.1.21 [Alzamil 2014, Lacroix Pepin 2014, Lacroix Pepin 2013]; 17beta-hydroxysteroid dehydrogenase type 5 [Yoda 2015]; 17betaHSD5 [Yoda 2015]; cf. 1.1.1.21 [Yoda 2015]; aldo-ketoreductase 1B1 [Lacroix Pepin 2014]

Protein in Bos taurus: studied in [Endo 2001, Asselin 2000, Xiao 1999, Watanabe 1988a, Watanabe 1988b, Watanabe 1985, Schuler 2006, Lee 2014, Janowski 2017, Dong 2017]; two isozymes, lung-type and liver-type [Suzuki 1999, Fukui 1996, Barski 1993, Kuchinke 1992, Watanabe 1991]; liver-type and lung-type isozymes [Chen 1992]; liver- and lung-type isozymes [Suzuki-Yamamoto 2002]; to isozymes in lung and liver [Watanabe 2002]; AKR1B1 (P16116) [Lacroix Pepin 2013]
Natural substrates and products in Bos taurus: prostaglandin D2 + NADPH + H+ -> prostaglandin 9alpha,11beta-F2 + NADP+ (product: product is involved in bronchial, vascular, and arterial smooth muscle contraction, product inhibits platelet aggregation and activates urinary excretion) [Watanabe 2002]; prostaglandin H2 + NADPH + H+ -> prostaglandin D2 + NADP+ [Watanabe 2002]; prostaglandin H2 + NADPH + H+ -> prostaglandin F2alpha + NADP+ (enzyme also shows PGH2 9-,11-endoperoxide reductase activity) [Watanabe 2002]; the enzyme is important for the production of lyteolytic prostaglandin F2alpha in the endometrium of cows, regulatory mechanisms, overview [Schuler 2006]; prostaglandin H2 + NADP+ -> prostaglandin F2alpha + NADPH + H+ [Lacroix Pepin 2013]
Substrates and products in Bos taurus: (5Z,13E)-(15S)-9alpha,15-dihydroxy-11-oxoprosta-5,13-dienoate + NADPH -> (5Z,13E)-(15S)-9alpha,11alpha,15-trihydroxyprosta-5,13-dienoate + NADP+ [Endo 2001, Watanabe 1985]; prostaglandin H2 + NADPH + H+ -> (5Z,13E)-(15S)-9alpha,11alpha,15-trihydroxyprosta-5,13-dienoate + NADP+ [Endo 2001, Suzuki 1999, Xiao 1999, Fukui 1996, Barski 1993, Kuchinke 1992, Chen 1992, Watanabe 1991, Watanabe 1988a, Watanabe 1985]; retinal + NADPH -> retinol + NADP+ [Endo 2001]; (5Z,13E)-(15S)-9alpha,15-dihydroxy-11-oxoprosta-5,13-dienoate + NADPH -> (5Z,13E)-(15S)-9alpha,11beta,15-trihydroxyprosta-5,13-dienoate + NADP+ [Suzuki 1999, Fukui 1996, Barski 1993, Kuchinke 1992, Chen 1992, Watanabe 1991, Watanabe 1988a]; 9,10-phenanthrenequinone + NADPH -> ? [Suzuki 1999, Barski 1993, Kuchinke 1992, Chen 1992, Watanabe 1991, Watanabe 1985, Suzuki-Yamamoto 2002]; 4-nitrobenzaldehyde + NADPH -> 4-nitrobenzyl alcohol + NADP+ [Barski 1993, Kuchinke 1992, Chen 1992]; menadione + NADPH -> ? [Barski 1993, Kuchinke 1992, Chen 1992]; two different active sites, one for the endoperoxide group of prostaglandin H2 and the other one for the keto group of prostaglandin D2 and other carbonyl compounds [Barski 1993, Chen 1992, Watanabe 1991, Watanabe 1988a]; 4-nitroacetophenone + NADPH -> ? (high activity) [Chen 1992]; 4-nitrobenzaldehyde + NADPH -> 4-nitrobenzalcohol + NADP+ (high activity) [Chen 1992]; 5beta-dihydrotestosterone + NADPH -> ? [Chen 1992]; 9,10-phenanthrenequinone + NADPH -> ? (best substrate) [Chen 1992]; cyclohexanone + NADPH -> cyclohexanol + NADP+ [Chen 1992]; cyclohexanone + NADPH -> cyclohexanol + NADP+ (high activity) [Chen 1992]; D-xylose + NADPH -> ? [Chen 1992]; daunorubicin + NADPH -> ? (high activity) [Chen 1992]; DL-glyceraldehyde + NADPH -> DL-glycerol + NADP+ [Chen 1992]; duroquinone + NADPH -> ? [Chen 1992]; hydrindantin + NADPH -> ? [Chen 1992, Watanabe 1985]; hydrindantin + NADPH -> ? (high activity) [Chen 1992]; menadione + NADPH -> ? (high activity) [Chen 1992]; the liver-type isozyme possesses two catalytic centres and a broad substrate specificity, D-xylose is a poor substrate, no activity with prostaglandin A1, prostaglandin B2, prostaglandin E2, 4-carboxybenzaldehyde, testosterone, 2,6-dichloroindophenol, D-glucose, D-glucuronic acid, and potassium ferricyanide, overview, the enzyme also exhibits aldose reductase, EC 1.1.1.21, and alcohol dehydrogenase, EC 1.1.1.1, activities, respectively [Chen 1992]; n-butyraldehyde + NADPH -> n-butanol + NADP+ [Chen 1992]
Substrates and products in Bos taurus: p-nitroacetophenone + NADPH -> ? [Chen 1992]; phenylglyoxal + NADPH -> ? [Chen 1992, Watanabe 1985]; phenylglyoxal + NADPH -> ? (high activity) [Chen 1992]; prostaglandin D1 + NADPH -> ? [Chen 1992]; prostaglandin D2 + NADPH + H+ -> 9alpha,11beta-prostaglandin F2 + NADP+ [Chen 1992]; prostaglandin D3 + NADPH -> ? [Chen 1992]; prostaglandin H2 + NADPH + H+ -> 9alpha,11alpha-prostaglandin F2alpha + NADP+ [Chen 1992]; prostaglandin I2 + NADPH -> ? [Chen 1992]; ubiquinone-10 + NADPH -> ? [Chen 1992]; prostaglandin A2 + NADPH -> ? [Watanabe 1985]; prostaglandin D2 + NADPH + H+ -> prostaglandin 9alpha,11beta-F2 + NADP+ (amino acid residues Arg27, Arg91, His170, Arg223, and Asn306 are involved in substrate binding) [Suzuki-Yamamoto 2002]; prostaglandin H2 + NADPH + H+ -> prostaglandin F2alpha + NADP+ (His170 is involved in binding, and Asn306 is critical for catalytic activity) [Suzuki-Yamamoto 2002]; 9,10-phenanthrenequinone + NADPH -> ? (i.e. PQ) [Watanabe 2002]; prostaglandin D2 + NADPH + H+ -> prostaglandin 9alpha,11beta-F2 + NADP+ (product: i.e. 11-epi PGF2alpha) [Watanabe 2002]; PGFS activity of the recombinant proteins is evaluated using an assay based on in situ generation of the precursor of prostaglandin PGH2 biosynthesis. PGF2alpha is measured by ELISA. Comparisons of PGFS activity of recombinant bovine and human endometrial AKRs, overview [Lacroix Pepin 2013]
Cofactors in Bos taurus: NADPH [Endo 2001, Asselin 2000, Suzuki 1999, Xiao 1999, Fukui 1996, Barski 1993, Kuchinke 1992, Chen 1992, Watanabe 1991, Watanabe 1988a, Watanabe 1988b, Watanabe 1985, Suzuki-Yamamoto 2002]; NADH (less effective than NADPH) [Fukui 1996]; NADPH (highly preferred cofactor) [Chen 1992]; NADPH (dependent on) [Watanabe 2002]; NADP+ [Lacroix Pepin 2013]
Metals and ions in Bos taurus: CaCl2 (activation) [Chen 1992]; Cl- (the liver-type isozyme is 3fold more activated than the lung-type isozyme) [Chen 1992]; MgCl2 (activation) [Chen 1992]; NaBr (activation) [Chen 1992]; NaCl (activation) [Chen 1992]; NaI (activation) [Chen 1992]
Activators (+) in Bos taurus: Oxytocin (increases prostaglandin F synthase mRNA synthesis) [Xiao 1999]; phorbol 12-myristate 13-acetate (stimulates prostaglandin synthesis) [Xiao 1999]; chloride (stimulates the reduction of prostaglandin D2 and carbonyl compounds, but had no effect on prostaglandin H2 reduction) [Chen 1992]; NaBr (stimulates prostaglandin D2 11-ketoreductase activity) [Chen 1992]; NaCl (stimulates prostaglandin D2 11-ketoreductase activity) [Chen 1992]; NaI (stimulates prostaglandin D2 11-ketoreductase activity) [Chen 1992]; piroxicam [Chen 1992]; warfarin [Chen 1992]

References:
[Endo 2001] Endo, K.; Fukui, M.; Mishima, M.; Watanabe, K. Metabolism of vitamin A affected by prostaglandin F synthase in contractile interstitial cells of bovine lung (2001), Biochem. Biophys. Res. Commun., 287, 956-961.
[Asselin 2000] Asselin, E.; Fortier, M.A. Detection and regulation of the messenger for a putative bovine endometrial 9-keto-prostaglandin E2 reductase: effect of oxytocin and interferon-tau (2000), Biol. Reprod., 62, 125-131.
[Suzuki-Yamamoto 1999] Suzuki-Yamamoto, T.; Nishizawa, M.; Fukui, M.; Okuda-Ashitaka, E.; Nakajima, T.; Ito, S.; Watanabe, K. cDNA cloning, expression and characterization of human prostaglandin F synthase (1999), FEBS Lett., 462, 335-340.
[Suzuki 1999] Suzuki, T.; Fujii, Y.; Miyano, M.; Chen, L.Y.; Takahashi, T.; Watanabe, K. cDNA cloning, expression, and mutagenesis study of liver-type prostaglandin F synthase (1999), J. Biol. Chem., 274, 241-248.
[Xiao 1999] Xiao, C.W.; Murphy, B.D.; Sirois, J.; Goff, A.K. Down-regulation of oxytocin-induced cyclooxygenase-2 and prostaglandin F synthase expression by interferon-.tau. in bovine endometrial cells (1999), Biol. Reprod., 60, 656-663.
[Fukui 1996] Fukui, M.; Fujimoto, T.; Watanabe, K.; Endo, K.; Kuno, K. Prostaglandin F synthase is localized to contractile interstitial cells in bovine lung (1996), J. Histochem. Cytochem., 44, 251-257.
[Barski 1993] Barski, O.A.; Watanabe, K. Kinetic mechanism of ketoreductase activity of prostaglandin F synthase from bovine lung (1993), FEBS Lett., 320, 107-110.
[Kuchinke 1992] Kuchinke, W.; Barski, O.; Watanabe, K.; Hayaishi, O. A lung type prostaglandin F synthase is expressed in bovine liver: cDNA sequence and expression in E. coli (1992), Biochem. Biophys. Res. Commun., 183, 1238-1246.
[Chen 1992] Chen, L.Y.; Watanabe, K.; Hayaishi, O. Purification and characterization of prostaglandin F synthase from bovine liver (1992), Arch. Biochem. Biophys., 296, 17-26.
[Watanabe 1991] Watanabe, K.; Fujii, Y.; Ohkubo, H.; Kuramitsu, S.; Kagamiyama, H.; Nakanishi, S.; Hayaishi, O. Expression of bovine lung prostaglandin F synthase in Escherichia coli (1991), Biochem. Biophys. Res. Commun., 181, 272-278.
[Watanabe 1988a] Watanabe, K.; Fujii, Y.; Nakayama, K.; Ohkubo, H.; Kuramitsu, S.; Hayashi, H.; Kagamiyama, H.; Nakanishi, S.; Hayaishi, O. Cloning, nucleotide sequence and gene expression of bovine lung prostaglandin F synthetase (1988), Adv. Prostaglandin Thromboxane Leukot. Res., 19, 462-465.
[Wolfe 1989] Wolfe, L.S.; Rostworowski, K.; Pellerin, L.; Sherwin, A. Metabolism of prostaglandin D2 by human cerebral cortex into 9alpha,11beta-prostaglandin F2 by an active NADPH-dependent 11-ketoreductase:Metabolism of prostaglandin D2 by human cerebral cortex into 9alpha,11beta-prostaglandin F2 by an active NADPH-dependent 11-ketoreductase (1989), J. Neurochem., 53, 64-70.
[Watanabe 1988b] Watanabe, K.; Fujii, Y.; Nakayama, K.; Ohkubo, H.; Karamitsu, S.; Kagamiyama, H.; Nakanishi, S.; Hayaishi, O. Structural similarity of bovine lung prostaglandin F synthase to lens epsilon-crystallin of the European common frog (1988), Proc. Natl. Acad. Sci. USA, 85, 11-15.
[Watanabe 1985] Watanabe, K.; Yoshida, R.; Shimizu, T.; Hayaishi, O. Enzymatic formation of prostaglandin F2 alpha from prostaglandin H2 and D2. Purification and properties of prostaglandin F synthetase from bovine lung (1985), J. Biol. Chem., 260, 7035-7041.
[Suzuki-Yamamoto 2002] Suzuki-Yamamoto, T.; Fujii, Y.; Miyano, M.; Chen, L.Y.; Takahashi, T.; Yokoi, H.; Tsuruo, Y.; Ishimura, K.; Watanabe, K. cDNA cloning and mutagenesis study of liver-type prostaglandin F synthase, and identification of the prostaglandin F producing cells in the liver (2002), Adv. Exp. Med. Biol., 507, 263-268.
[Koda 2004] Koda, N.; Tsutsui, Y.; Niwa, H.; Ito, S.; Woodward, D.F.; Watanabe, K. Synthesis of prostaglandin F ethanolamide by prostaglandin F synthase and identification of Bimatoprost as a potent inhibitor of the enzyme: new enzyme assay method using LC/ESI/MS (2004), Arch. Biochem. Biophys., 424, 128-136.
[Komoto 2004] Komoto, J.; Yamada, T.; Watanabe, K.; Takusagawa, F. Crystal structure of human prostaglandin F synthase (AKR1C3) (2004), Biochemistry, 43, 2188-2198.
[Nakashima 2003] Nakashima, K.; Ueno, N.; Kamei, D.; Tanioka, T.; Nakatani, Y.; Murakami, M.; Kudo, I. Coupling between cyclooxygenases and prostaglandin F(2alpha) synthase. Detection of an inducible, glutathione-activated, membrane-bound prostaglandin F2alpha-synthetic activity (2003), Biochim. Biophys. Acta, 1633, 96-105.
[Lovering 2004] Lovering, A.L.; Ride, J.P.; Bunce, C.M.; Desmond, J.C.; Cummings, S.M.; White, S.A. Crystal structures of prostaglandin D(2) 11-ketoreductase (AKR1C3) in complex with the nonsteroidal anti-inflammatory drugs flufenamic acid and indomethacin (2004), Cancer Res., 64, 1802-1810.
[Watanabe 2002] Watanabe, K. Prostaglandin F synthase (2002), Prostaglandins, 68-69, 401-407.
[Sakurai 2005] Sakurai, M.; Oishi, K.; Watanabe, K. Localization of cyclooxygenases-1 and -2, and prostaglandin F synthase in human kidney and renal cell carcinoma (2005), Biochem. Biophys. Res. Commun., 338, 82-86.
[Komoto 2006] Komoto, J.; Yamada, T.; Watanabe, K.; Woodward, D.F.; Takusagawa, F. Prostaglandin F2alpha formation from prostaglandin H2 by prostaglandin F synthase (PGFS): crystal structure of PGFS containing bimatoprost (2006), Biochemistry, 45, 1987-1996.
[Yang 2005] Yang, W.; Ni, J.; Woodward, D.F.; Tang-Liu, D.D.; Ling, K.H. Enzymatic formation of prostamide F2alpha from anandamide involves a newly identified intermediate metabolite, prostamide H2 (2005), J. Lipid Res., 46, 2745-2751.
[Schuler 2006] Schuler, G.; Teichmann, U.; Kowalewski, M.P.; Hoffmann, B.; Madore, E.; Fortier, M.A.; Klisch, K. Expression of cyclooxygenase-II (COX-II) and 20alpha-hydroxysteroid dehydrogenase (20alpha-HSD)/prostaglandin F-synthase (PGFS) in bovine placentomes: implications for the initiation of parturition in cattle (2006), Placenta, 27, 1022-1029.
[Byrns 2008] Byrns, M.C.; Steckelbroeck, S.; Penning, T.M. An indomethacin analogue, N-(4-chlorobenzoyl)-melatonin, is a selective inhibitor of aldo-keto reductase 1C3 (type 2 3alpha-HSD, type 5 17beta-HSD, and prostaglandin F synthase), a potential target for the treatment of hormone dependent and hormone independent malignancies (2008), Biochem. Pharmacol., 75, 484-493.
[Dozier 2008] Dozier, B.L.; Watanabe, K.; Duffy, D.M. Two pathways for prostaglandin F2 alpha synthesis by the primate periovulatory follicle (2008), Reproduction, 136, 53-63.
[Byrns 2009] Byrns, M.; Penning, T. Type 5 17beta-hydroxysteroid dehydrogenase/prostaglandin F synthase (AKR1C3): Role in breast cancer and inhibition by non-steroidal anti-inflammatory drug analogs (2009), Chem. Biol. Interact., 178, 221-227.
[Inagaki 2008] Inagaki, S.; Esaka, Y.; Deyashiki, Y.; Uno, B.; Hara, A.; Toyooka, T. Human liver dihydrodiol dehydrogenase 1-catalyzed reaction generating 9alpha,11beta-prostaglandin F2 from prostaglandin D2 followed by micellar electrokinetic chromatography (2008), J. Sep. Sci., 31, 735-740.
[Kabututu 2009] Kabututu, Z.; Manin, M.; Pointud, J.C.; Maruyama, T.; Nagata, N.; Lambert, S.; Lefrancois-Martinez, A.M.; Martinez, A.; Urade, Y. Prostaglandin F2alpha synthase activities of aldo-keto reductase 1B1, 1B3 and 1B7 (2009), J. Biochem., 145, 161-168.
[Phillips 2011] Phillips, R.J.; Al-Zamil, H.; Hunt, L.P.; Fortier, M.A.; Lopez Bernal, A. Genes for prostaglandin synthesis, transport and inactivation are differentially expressed in human uterine tissues, and the prostaglandin F synthase AKR1B1 is induced in myometrial cells by inflammatory cytokines (2011), Mol. Hum. Reprod., 17, 1-13.
[Nagata 2011] Nagata, N.; Kusakari, Y.; Fukunishi, Y.; Inoue, T.; Urade, Y. Catalytic mechanism of the primary human prostaglandin F2alpha synthase, aldo-keto reductase 1B1 - prostaglandin D2 synthase activity in the absence of NADP(H) (2011), FEBS J., 278, 1288-1298.
[Bresson 2012] Bresson, E.; Lacroix-Pepin, N.; Boucher-Kovalik, S.; Chapdelaine, P.; Fortier, M.A. The prostaglandin F synthase activity of the human aldose reductase AKR1B1 brings new lenses to look at pathologic conditions (2012), Front. Pharmacol., 3, 98.
[Bresson 2011] Bresson, E.; Boucher-Kovalik, S.; Chapdelaine, P.; Madore, E.; Harvey, N.; Laberge, P.Y.; Leboeuf, M.; Fortier, M.A. The human aldose reductase AKR1B1 qualifies as the primary prostaglandin F synthase in the endometrium (2011), J. Clin. Endocrinol. Metab., 96, 210-219.
[Lee 2014] Lee, E.S.; Rasmussen, C.A.; Filla, M.S.; Slauson, S.R.; Kolb, A.W.; Peters, D.M.; Kaufman, P.L.; Gabelt, B.T.; Brandt, C.R. Prospects for lentiviral vector mediated prostaglandin F synthase gene delivery in monkey eyes in vivo (2014), Curr. Eye Res., 39, 859-870.
[Mantel 2014] Mantel, A.; Carpenter-Mendini, A.; VanBuskirk, J.; Pentland, A.P. Aldo-keto reductase 1C3 is overexpressed in skin squamous cell carcinoma (SCC) and affects SCC growth via prostaglandin metabolism (2014), Exp. Dermatol., 23, 573-578.
[Mantel 2016] Mantel, A.; Newsome, A.; Thekkudan, T.; Frazier, R.; Katdare, M. The role of aldo-keto reductase 1C3 (AKR1C3)-mediated prostaglandin D2 (PGD2) metabolism in keloids (2016), Exp. Dermatol., 25, 38-43.
[Alzamil 2014] Alzamil, H.A.; Pawade, J.; Fortier, M.A.; Bernal, A.L. Expression of the prostaglandin F synthase AKR1B1 and the prostaglandin transporter SLCO2A1 in human fetal membranes in relation to spontaneous term and preterm labor (2014), Front. Physiol., 5, 272.
[Yoda 2015] Yoda, T.; Kikuchi, K.; Miki, Y.; Onodera, Y.; Hata, S.; Takagi, K.; Nakamura, Y.; Hirakawa, H.; Ishida, T.; Suzuki, T.; Ohuchi, N.; Sasano, H.; McNamara, K.M. 11beta-Prostaglandin F2alpha, a bioactive metabolite catalyzed by AKR1C3, stimulates prostaglandin F receptor and induces slug expression in breast cancer (2015), Mol. Cell. Endocrinol., 413, 236-247.
[Lacroix Pepin 2014] Lacroix Pepin, N.; Chapdelaine, P.; Rodriguez, Y.; Tremblay, J.P.; Fortier, M.A. Generation of human endometrial knockout cell lines with the CRISPR/Cas9 system confirms the prostaglandin F2alpha synthase activity of aldo-ketoreductase 1B1 (2014), Mol. Hum. Reprod., 20, 650-663.
[Sun 2016] Sun, S.Q.; Gu, X.; Gao, X.S.; Li, Y.; Yu, H.; Xiong, W.; Yu, H.; Wang, W.; Li, Y.; Teng, Y.; Zhou, D. Overexpression of AKR1C3 significantly enhances human prostate cancer cells resistance to radiation (2016), Oncotarget, 7, 48050-48058.
[Lacroix Pepin 2013] Lacroix Pepin, N.; Chapdelaine, P.; Fortier, M.A. Evaluation of the prostaglandin F synthase activity of human and bovine aldo-keto reductases: AKR1A1s complement AKR1B1s as potent PGF synthases (2013), Prostaglandins Other Lipid Mediat., 106, 124-132.
[Janowski 2017] Janowski, T.; Baranski, W.; Lukasik, K.; Skarzynski, D.; Zdunczyk, S.; Malinowska, K. Endometrial mRNA expression of prostaglandin synthase enzymes PTGS 2, PTGFS and mPTGES 1 in repeat-breeding cows with cytologically determined endometritis (2017), Acta Vet. Hung., 65, 96-104 .
[Dong 2017] Dong, Z.; Zhang, N.; Mao, W.; Liu, B.; Huang, N.; Li, P.; Li, C.; Cao, J. Kinetic effect of oestrogen on secretion of prostaglandins E2 and F2alpha in bovine oviduct epithelial cells (2017), Reprod. Fertil. Dev., 29, 482-489 .